Type: synthetic organic, approved drug

Targets:
- ASIC1 [ASIC1] (channel blocker, non-selective; pIC50 4.9; human; ASIC1a; PMID 17826743)
- ASIC2 [ASIC2] (channel blocker, non-selective; pIC50 4.2; human; PMID 17826743)
- ASIC3 [ASIC3] (channel blocker, non-selective; pIC50 5.6; human; transient component; PMID 17826743)
- complement C1r [C1R] (inhibitor, inhibition; pIC50 4.9; human; PMID 9544206)
- serine protease 1 [PRSS1] (inhibitor, inhibition; pIC50 7.8; human; PMID 9544206)
- transmembrane serine protease 2 [TMPRSS2] (inhibitor, inhibition; pIC50 7.0; human; PMID 27550352)
- TRPM7 [TRPM7] (channel blocker, inhibition; pIC50 3.2; human; Reversible inhibition, voltage and divalent cation dependent; PMID 21122141)
- tryptase alpha/beta 1 [TPSAB1] (inhibitor, inhibition; pIC50 10.0; human; PMID 12939527)

Ligand: nafamostat